Reaction: H2O2 + 2 N,N-Dimethyl-1,4-phenylenediamine <-> 2 H2O + 2 4-Amino-N,N-dimethylanilino radical (SABIO-RK)

Armoracia rusticana: peroxidase (EC 1.11.1.7). Source: Differential substrate behaviour of phenol and aniline derivatives during oxidation by horseradish peroxidase: kinetic evidence for a two-step mechanism (PMID 15158733).
  H2O2 + N,N-Dimethyl-1,4-phenylenediamine => H2O + 4-Amino-N,N-dimethylanilino radical; rate law Ping Pong Uni-Uni Bi-Bi; pH 7; Km(N,N-Dimethyl-1,4-phenylenediamine) 0.00011 ± 1e-05 M, concentration(unknown compound) 5e-10 to 1e-08 M, kcat 533 ± 40 s^-1, rate const. 707 ± 86 s^-1, Km(H2O2) 3.135e-05 ± 3.49e-06 M, rate const. 5e+06 ± 3.8e+05 M^-1 s^-1